Regulator: MMP23B
Type: protein
Organism: Homo sapiens
Identifier: O75900
Protein name: Matrix metalloproteinase-23

Targets:
MMP23B up-regulates ECM_disassembly (phenotype) (indirect). PMID 17318226
MMP23B down-regulates ECM (stimulus) (indirect). PMID 17318226